# Nocardicin G
KEGG compound C17355

## Properties
- Formula: C19H19N3O6
- Exact mass: 385.1274
- Mol weight: 385.37

## Reactions
- 5 ATP + 3 L-4-Hydroxyphenylglycine + L-Arginine + L-Serine + H2O <=> 5 AMP + 5 Diphosphate + Nocardicin G + L-4-Hydroxyphenylglycyl-L-arginine (R10880)
- S-Adenosyl-L-methionine + Nocardicin G <=> 5'-Methylthioadenosine + Isonocardicin C (R10881, EC 2.5.1.38)
- Nocardicin G <=> Nocardicin E (R10903)

## Pathways
- Monobactam biosynthesis (map00261)
- Metabolic pathways (map01100)
- Biosynthesis of secondary metabolites (map01110)

## Modules
- Nocardicin A biosynthesis, L-pHPG + arginine + serine => nocardicin A (M00736)

## Cross-references
- CAS: 65309-11-7
- PubChem: 96023708
- NIKKAJI: J19.575H
